MNXR177591: glutharedoxin:arsenate oxidoreductase

Reaction: arsenate + 3 H(+) + Red-Glutaredoxins = Ox-Glutaredoxins + arsenite + H2O
Mass and charge balanced.
EC numbers: 1.20.4.1 (arsenate reductase (glutathione/glutaredoxin))

The same reaction in each source database:
- ModelSEED rxn25858 (glutharedoxin:arsenate oxidoreductase; RXN-982.c; arsenate reductase (glutaredoxin)): H+ + Arsenate + Red-Glutaredoxins = H2O + Arsenite + Ox-Glutaredoxins
- ModelSEED rxn32694 (glutharedoxin:arsenate oxidoreductase; arsenate reductase (glutaredoxin); rxn1411_c): H+ + Arsenate + Red-Glutaredoxins = H2O + Arsenite + Ox-Glutaredoxins
